Category: SDM4
Organism: Homo sapiens
Source: CSPA celltype, cell type

Members (232):
ACTB, ADAM10, ADAM15, ADAM17, ADAMTSL4, ADCY9, ADGRA3, ADGRE5, ADGRG6, ADGRL2, ADORA1, ALCAM, ALPL, ALPP, AMIGO2, ANGPTL4, ANO6, ANTXR1, AREG, ATP1B1, ATP1B3, ATRN, AXL, B4GALT3, BCAM, BIRC6, BSG, C1orf159, C3, CACNA2D1, CADM1, CADM4, CANX, CCT4, CD109, CD200, CD274, CD276, CD40, CD44, CD47, CD55, CD58, CD59, CDCP1, CDH13, CDH2, CDH4, CDH6, CDSN
CEACAM1, CEMIP2, CLDND1, CLMP, CLU, CNTN1, COL12A1, COL1A1, CPM, CRLF1, CSPG4, CSPG5, DAG1, DCBLD1, DCBLD2, DSG2, EFNB1, EGFR, ELFN2, EMB, EPCAM, EPHA2, EPHB2, EPHB4, ERBB3, F3, F5, FAM234A, FAP, FAS, FBN1, FLNA, FN1, GGT5, GOLM1, GPC1, GPR155, GPR39, HP, HPX, HSPA8, HSPG2, ICAM1, ICAM5, ICOSLG, IFNAR1, IFNAR2, IFNGR1, IGF1R, IGF2R
IGFBP3, IGHA1, IGHG2, IGSF3, IGSF8, IL13RA2, IL18R1, IL6ST, INSR, ITGA1, ITGA2, ITGA3, ITGA4, ITGA5, ITGA6, ITGAV, ITGB1, ITGB2, ITGB3, ITGB4, JAM2, KIRREL1, L1CAM, LAMA4, LAMA5, LAMB1, LAMC1, LAMP2, LGALS3BP, LRP1, LRRC4B, LTBP3, LTBR, MELTF, MET, MICA, MILR1, MME, MPZL1, MR1, MRC2, MRGPRF, MSLN, MST1R, MYH9, NCAM1, NCAM2, NCR3LG1, NCSTN, NECTIN1
NECTIN3, NPTN, NRCAM, NRP1, NT5E, OSMR, PA2G4, PACC1, PARM1, PCDH1, PCDH7, PLAU, PLAUR, PLOD3, PLPP2, PLTP, PLXNA1, PLXNB1, PLXNB2, PLXND1, PON1, POSTN, PRNP, PROCR, PRSS23, PTGFRN, PTGIR, PTK7, PTPRF, PTPRJ, PTPRM, ROR2, RPL18, RPL3, RPL35, RPL35A, S1PR2, SCARB1, SEMA3C, SEMA7A, SIRPA, SLC19A1, SLC1A4, SLC1A5, SLC22A4, SLC29A1, SLC2A1, SLC38A1, SLC39A10, SLC39A14
SLC39A6, SLC3A2, SLC43A3, SLC44A2, SLC4A7, SLC7A1, SLC9A1, SLC9A7, SULF1, SYPL1, TBXA2R, TENM2, TFPI, TFPI2, TGFBR2, THBS1, THSD4, TLR2, TM2D1, TM9SF3, TMED4, TNC, TNFRSF8, TNXB, TPBG, TSPAN8, TTYH3, TYRO3, VASN, VTN, YBX1, ZNF844